Caption: A: Simplified diagram of the regulatory pathway leading to acid resistance in exponential phase-minimal medium cultures of E. coli. Thick arrows represent genes, with black denoting regulators, and hatched arrows indicate genes whose promoters were used as reporters in this study. Gray rectangles represent two-component system proteins, black ovals and diamonds represent other types of regulators. For clarity, only representative AR effector-encoding genes are shown, and genes of the PhoP regulon are omitted. B: Locus in MG1655 containing safA and ydeO (depicted as dark grey arrows) that is missing in E. coli MP1. Black vertical lines represent the boundaries of the region missing in MP1. Figure not drawn to scale.
Paper: Natural variation of a sensor kinase controlling a conserved stress response pathway in Escherichia coli. Manuela Roggiani, et al. PLoS Genet. 2017 Nov;13(11):e1007101. PMC5706723, F1
Pathway figure: Natural variation of a sensor kinase controlling a conserved stress response pathway in Escherichia coli
